Heldt2002_OrthostaticStress_heart (BioModels MODEL1006230103)

Publication: PMID 11842064

This a model from the article:
Computational modeling of cardiovascular response to orthostatic stress.
Heldt T, Shim EB, Kamm RD, Mark RG. J Appl Physiol 2002 Mar;92(3):1239-54 11842064 ,
Abstract:
The objective of this study is to develop a model of the cardiovascular system capable of simulating the short-term (< or = 5 min) transient and steady-state hemodynamic responses to head-up tilt and lower body negative pressure. The model consists of a closed-loop lumped-parameter representation of the circulation connected to set-point models of the arterial and cardiopulmonary baroreflexes. Model parameters are largely based on literature values. Model verification was performed by comparing the simulation output under baseline conditions and at different levels of orthostatic stress to sets of population-averaged hemodynamic data reported in the literature. On the basis of experimental evidence, we adjusted some model parameters to simulate experimental data. Orthostatic stress simulations are not statistically different from experimental data (two-sided test of significance with Bonferroni adjustment for multiple comparisons). Transient response characteristics of heart rate to tilt also compare well with reported data. A case study is presented on how the model is intended to be used in the future to investigate the effects of post-spaceflight orthostatic intolerance.
This model was taken from the CellML repository and automatically converted to SBML.
The original model was: Heldt T, Shim EB, Kamm RD, Mark RG. (2002) - version=1.0
The original CellML model was created by:
Catherine Lloyd
The University of Auckland


Rules and equations
- d(dummy)/dt = dummy * (-3)
- hrf = HR / 60
- beattime = time_Environment - floor(time_Environment / hrf) * hrf - PRint
- Ts = TsK * sqrt(1 * hrf)
- E_LV = {Edia + (Esys - Edia) * (1 - cos(pi * beattime / Ts)) / 2 if beattime >= 0 and beattime <= Ts; Edia + (Esys - Edia) * (1 + cos(2 * pi * (beattime - Ts) / Ts)) / 2 if beattime < 1.5 * Ts and beattime >= Ts; otherwise Edia}

Parameters
time_Environment (time); HR = 70; PRint = 0.00012; Esys = 5.6; Edia = 0.19; TsK = 0.35; dummy = 10